Regulon: RAD26 regulon
Species: Saccharomyces cerevisiae S288C
Database: Gene Ontology annotations (SGD)
Regulator gene: S000003796, DNA-dependent ATPase RAD26

Targets (1):
- RPB2 (S000005677), DNA-directed RNA polymerase II core subunit RPB2: target of regulation of transcription by RNA polymerase II, mutant phenotype, PMID 23991048
